MNXR195577: Sphingosine kinase

Reaction: sphing-4-enine 1-phosphate + ADP = sphing-4-enine + ATP
Mass and charge balanced.
Compounds:
- sphing-4-enine 1-phosphate (MNXM1104091; chebi:60119), C18H37NO5P, charge -1, SMILES CCCCCCCCCCCCC/C=C/[C@@H](O)[C@@H]([NH3+])COP(=O)([O-])[O-]
- ADP (MNXM40333; chebi:456216), C10H12N5O10P2, charge -3, SMILES NC1=NC=NC2=C1N=CN2[C@@H]1O[C@H](COP(=O)([O-])OP(=O)([O-])[O-])[C@@H](O)[C@H]1O
- sphing-4-enine (MNXM1364420; chebi:26743), C18H37NO2, charge 0, SMILES CCCCCCCCCCCCCC=C[C@@H](O)[C@@H](N)CO
- ATP (MNXM3; chebi:30616), C10H12N5O13P3, charge -4, SMILES NC1=NC=NC2=C1N=CN2[C@@H]1O[C@H](COP(=O)([O-])OP(=O)([O-])OP(=O)([O-])[O-])[C@@H](O)[C@H]1O
EC numbers: 2.7.1.91 (sphingosine kinase)

The same reaction in each source database:
- BiGG SPHK21c (Sphingosine kinase): ADP C10H12N5O10P2 + H+ + Sphingosine 1-phosphate = ATP C10H12N5O13P3 + Sphingosine cytosol
- BiGG SPHK21n (Sphingosine Kinase 2): ADP C10H12N5O10P2 + H+ + Sphingosine 1-phosphate = ATP C10H12N5O13P3 + Sphingosine cytosol
- BiGG SPHK21r (Sphingosine kinase 2): ADP C10H12N5O10P2 + Sphingosine 1-phosphate = ATP C10H12N5O13P3 + Sphingosine cytosol
- SABIO-RK 1980: ATP + Sphingosine = ADP + Sphingosine 1-phosphate
